Kinetic measurements of one enzymatic reaction
Arabidopsis thaliana: trans-cinnamate 4-monooxygenase (EC 1.14.14.91), CYP73A5 (P92994). Source: Non-natural cinnamic acid derivatives as substrates of cinnamate 4-hydroxylase (PMID 17141284).
  forward direction; rate law Michaelis-Menten; recombinant; 30 °C; kcat/Km(2-Methylcinnamate) 2.55e+05 M^-1 s^-1, kcat 2.557 ± 0.035 s^-1, concentration(2-Methylcinnamate) 5e-07 to 4e-05 M, concentration(NADPH) 0.001 M, Km(2-Methylcinnamate) 1e-05 ± 2.4e-06 M

Reaction: H+ + NADPH + O2 + 2-Methylcinnamate <-> H2O + NADP+ + 2-Methyl-4-hydroxycinnamate (SABIO-RK)
MetaNetX Reaction: MNXR132119